# CNGA3
Class: voltage-gated ion channel
Family: Cyclic nucleotide-regulated channels (CNG)
Genes: human CNGA3; mouse Cnga3; rat Cnga3

Ligands:
Endogenous: cyclic AMP (activator, agonist; pKd 3.6; rat; PMID 11387380)
Endogenous: cyclic AMP (activator, agonist; pKd 2.9; human; PMID 8814292, 12730238)
Endogenous: cyclic GMP (activator, agonist; pKd 4.7-5.6; human; PMID 8814292, 9517456, 12730238)
Endogenous: cyclic GMP (activator, agonist; pKd 5.5; rat; PMID 11387380)
L-(cis)-diltiazem (channel blocker, non-selective; human; high affinity binding requires presence of CNGB subunits)

Rank order of potency: cyclic GMP (EC50 ~ 30 μM) >> cyclic AMP (Human)
Rank order of potency: cyclic GMP (EC50 ~ 30 μM) >> cyclic AMP (Rat)